Organism: Saccharomyces cerevisiae S288C
Source: Saccharomyces Genome Database

Activated targets (1):
- INO1 (YJL153C), inositol-3-phosphate synthase INO1: cellular response to inositol starvation

Regulator: OPI1
Regulator gene: YHL020C, transcriptional regulator OPI1
